Relations of Homo sapiens GPR50 in Comparative Toxicogenomics Database, through Pathway Commons
This database curates links between chemicals and genes. Its gene-to-gene pairs are inferred by rule, often only because both genes are linked to the same chemical, so the cited papers may not show a direct effect.

GPR50 has its state changed by CYP2A6 [PMID 23825647].
GPR50 is affected by 17beta-estradiol [PMID 31614463]; 3,3',5,5'-tetrabromobisphenol A [PMID 31326446]; 4,4'-sulfonyldiphenol [PMID 31601247]; N(alpha)-methyl-L-tryptophan [PMID 31054353]; Nicotine [PMID 23825647]; S-(1,2-dichlorovinyl)-L-cysteine [PMID 35811015]; Tetrachlorobisphenol A [PMID 31326446]; acrylamide [PMID 32763439]; benzo[a]pyrene [PMID 27901495, 32234424]; calcitriol [PMID 16002434]; decabromodiphenyl ether [PMID 31326446]; doxorubicin [PMID 30031762]; methylisothiazolinone [PMID 31629900]; methylmercury chloride [PMID 28001369]; valproic acid [PMID 28001369].